A lipid-related gene of Macaca mulatta (LIPID MAPS Proteome Database).

Summary: enzmyme that converts pristanoyl-CoA and C27-bile acyl-CoAs to (S)-stereoisomers; involved in the degradation of the side chain of bile acid intermediates [RGD, Feb 2006]
KEGG pathways: Metabolic pathways; Peroxisome; Primary bile acid biosynthesis
BioCyc pathways: bile acid biosynthesis, neutral pathway
Reactome pathways: Beta-oxidation of pristanoyl-CoA; Bile acid and bile salt metabolism; Metabolism; Metabolism of lipids and lipoproteins; Peroxisomal lipid metabolism; Synthesis of bile acids and bile salts; Synthesis of bile acids and bile salts via 24-hydroxycholesterol; Synthesis of bile acids and bile salts via 7alpha-hydroxycholesterol
GO function: catalytic activity (IEA)
Domains: CoA-transferase family III; CoA-transferase family III domain

Name of this entry: Amacr, alpha-methylacyl-CoA racemase (Macaca mulatta).